Relations between molecules in a Homo sapiens pathway from HumanCyc.
These relations were computed from reaction records, so a cited paper may support only one of the underlying steps.

- Phe-Pro-Glu affects SAT1 [PMID 1989509, 7873553].
- AOC3 catalyses a step that precedes the step catalysed by PAOX, SAT2; SAT1 [PMID 7873553].
- PAOX catalyses a step that precedes the step catalysed by SAT1 [PMID 7873553]; SAT2.
- SAT1 catalyses a step that precedes the step catalysed by AOC3 [PMID 4156831, 7873553, 12803540]; PAOX [PMID 7873553, 8584670, 12398765, 18480266]; SMOX [PMID 7873553].
- SAT2 catalyses a step that precedes the step catalysed by AOC3 [PMID 4156831, 12803540]; PAOX, SMOX.
- SMOX catalyses a step that precedes the step catalysed by AOC3, PAOX; SAT1 [PMID 7873553, 12141946, 12727196]; SAT2 [PMID 12141946, 12727196].
- spermine(4+) is consumed under control of SAT1 [PMID 1985966, 7873553, 15784477]; SAT2; SMOX [PMID 11454677, 12141946, 12727196].
- acetyl-CoA(4-) is consumed under control of SAT1 [PMID 1985966, 7873553, 8360194, 12803540, 15784477]; SAT2 [PMID 12803540].
- spermidine(3+) is consumed under control of SAT1 [PMID 1985966, 7873553, 8360194]; SAT2.
- N(1)-acetylsperminium(3+) is consumed under control of AOC3; PAOX [PMID 9359869, 11454677, 12477380].
- N(1)-acetylspermidinium(2+) is consumed under control of AOC3; PAOX [PMID 9359869, 11454677].
- spermine(4+) is used to produce hydrogen peroxide [PMID 7040832, 10047787, 11454677, 12141946, 12727196]; N(1)-acetylsperminium(3+), coenzyme A(4-) [PMID 1985966, 10978316, 15784477]; spermidine(3+) [PMID 11454677, 12141946, 12727196]; 3-ammoniopropanal.
- acetyl-CoA(4-) is used to produce coenzyme A(4-) [PMID 34392, 676035, 1121274, 1127438, 1339386, 1358203 and 233 more]; N(1)-acetylsperminium(3+) [PMID 1985966, 10978316, 15784477]; N(1)-acetylspermidinium(2+) [PMID 10978316].
- spermidine(3+) is used to produce coenzyme A(4-) [PMID 1985966, 8360194, 10978316]; N(1)-acetylspermidinium(2+) [PMID 10978316].
- N(1)-acetylsperminium(3+) is used to produce hydrogen peroxide, spermidine(3+) [PMID 9359869, 11454677, 12477380]; 3-acetamidopropanal [PMID 12477380].
- N(1)-acetylspermidinium(2+) is used to produce 1,4-butanediammonium, hydrogen peroxide [PMID 9359869, 11454677]; 3-acetamidopropanal.
- AOC3 controls production of hydrogen peroxide [PMID 2051998, 3111885, 4156831, 7040832, 8255365, 8920635 and 19 more]; 1,4-butanediammonium, 3-acetamidopropanal, spermidine(3+).
- PAOX controls production of hydrogen peroxide [PMID 8584670, 9359869, 11454677, 12398765, 12477380, 18480266]; 3-acetamidopropanal [PMID 8584670, 12398765, 12477380, 18480266]; 1,4-butanediammonium, spermidine(3+) [PMID 9359869, 11454677, 12477380].
- SAT1 controls production of coenzyme A(4-) [PMID 1985966, 7873553, 8360194, 12803540, 15784477]; N(1)-acetylsperminium(3+) [PMID 1985966, 7873553, 15784477]; N(1)-acetylspermidinium(2+) [PMID 7873553].
- SAT2 controls production of coenzyme A(4-) [PMID 12803540]; N(1)-acetylspermidinium(2+), N(1)-acetylsperminium(3+).
- SMOX controls production of hydrogen peroxide, spermidine(3+) [PMID 11454677, 12141946, 12727196]; 3-ammoniopropanal [PMID 12141946, 12727196].
- spermine(4+) reacts with acetyl-CoA(4-) [PMID 1985966, 10978316, 15784477].
- acetyl-CoA(4-) reacts with spermidine(3+) [PMID 1985966, 8360194, 10978316].

Genes (5): AOC3, PAOX, SAT1, SAT2, SMOX
Small molecules (11): 1,4-butanediammonium; 3-acetamidopropanal; 3-ammoniopropanal; N(1)-acetylspermidinium(2+); N(1)-acetylsperminium(3+); Phe-Pro-Glu; acetyl-CoA(4-); coenzyme A(4-); hydrogen peroxide; spermidine(3+); spermine(4+)

Pathway: spermine and spermidine degradation I